Pathway figure: The “backdoor pathway” of androgen synthesis in human male sexual development
Paper: The “backdoor pathway” of androgen synthesis in human male sexual development. Walter L. Miller, et al. PLoS Biol. 2019 Apr;17(4):e3000198. PMC6464227, F1
Possible Homo sapiens genes, matched automatically to the figure's text: ALDOC, ALDOA, STAR, ALDOB, CYP11A1, TUBB4A, CYP17A1

Caption: The figure combines adrenal and gonadal pathways. The left-hand column shows the ∆5 pathway, in which steroids retain the double bond between carbons 5 and 6 in cholesterol’s B-ring. The StAR protein facilitates import of cholesterol into mitochondrial, in which P450scc (CYP11A1) cleaves off the side-chain to yield Preg, the first C21 steroid. ∆5 steroids are converted to corresponding ∆4 steroids by 3βHSD2 (HSD3B2) in the adrenal and gonad or by 3βHSD1 in placenta and peripheral tissues. In the absence of P450c17 (in the adrenal zona glomerulosa), progesterone is 21-hydroxylated by P450c21 (CYP21A2). P450c11AS (Aldo synthase, CYP11B2) then catalyzes 11-hydroxylase, 18-hydroxylase, and 18-methyl oxidase activities to yield Aldo. In the gonads and adrenal zona fasciculata, the 17α-hydroxylase activity of P450c17 (CYP17A1) permits synthesis of 17OHP, which is 11-hydroxylated to cortisol by P450c11β (CYP11B1). The 17,20 lyase activity of P450c17 requires allosteric action of cytochrome b5 (b5) in the adrenal zona reticularis and testicular Leydig cells, permitting conversion of C21 to C19 steroids. Human P450c17 converts 17OHP to androstenedione with only approximately 2–3% of its activity to convert 17OH-Preg to DHEA so that testosterone synthesis proceeds via DHEA and not via 17OHP; by contrast, rodent and ungulate P450c17 catalyzes this reaction efficiently. Testicular 17βHSD3 converts DHEA to androstenediol and androstenedione to testosterone; low levels of adrenal 17βHSD5 (AKR1C3) permit synthesis of small amounts of testosterone. In the ovary and elsewhere, P450aro (aromatase, CYP19A1) converts C19 androgens to C18 estrogens. In genital skin, 5α-reductase type 2 (5αRed2, SRD5A2) further activates testosterone to DHT. 17OHP, 17OH-progesterone; Aldo, aldosterone; C21, 21-carbon; DHEA, dehydroepiandrosterone; DHT, dihydrotestosterone; Preg, pregnenolone; StAR, steroidogenic acute regulatory protein.
